spermine synthase
EC 2.5.1.22
Class: Transferases > Transferring alkyl or aryl groups, other than methyl groups > Transferring alkyl or aryl groups, other than methyl groups (only sub-subclass identified to date)
Systematic name: S-adenosyl 3-(methylsulfanyl)propylamine:spermidine 3-aminopropyltransferase
Also called: spermidine aminopropyltransferase; spermine synthetase; S-adenosylmethioninamine:spermidine 3-aminopropyltransferase; S-adenosyl 3-(methylthio)propylamine:spermidine 3-aminopropyltransferase

[Reaction]
- S-adenosyl 3-(methylsulfanyl)propylamine + spermidine = S-methyl-5'-thioadenosine + spermine

[Reactions in KEGG]
- S-Adenosylmethioninamine + Spermidine <=> 5'-Methylthioadenosine + Spermine (R02869)

[Substrates]
- S-adenosyl 3-(methylsulfanyl)propylamine; spermidine

[Products]
- S-methyl-5'-thioadenosine; spermine

[Pathways]
- Cysteine and methionine metabolism (map00270)
- Arginine and proline metabolism (map00330)
- Glutathione metabolism (map00480)
- Metabolic pathways (map01100)

[Comment]
- The enzyme from mammalia is highly specific for spermidine [2,3]. cf. EC 2.5.1.16 (spermidine synthase) and EC 2.5.1.23 (sym-norspermidine synthase).

[Orthologs]
- spermine synthase (SMS, K00802): human SMS; budding yeast SPE4

[History]
- EC 2.5.1.22 created 1982, modified 2013

[References]
- Hibasami H et al. Studies of inhibition of rat spermidine synthase and spermine synthase. Biochem J 187:419-28 (1980) PMID:7396856
- Pajula RL et al. Polyamine synthesis in mammalian tissues. Isolation and characterization of spermine synthase from bovine brain. Eur J Biochem 101:619-26 (1979) PMID:520313
- Pegg AE et al. Specificity of mammalian spermidine synthase and spermine synthase. Biochem J 197:315-20 (1981) PMID:6798961
